MNXR133465: tRNA-guanosine(34) preQ1 transglycosylase

Reaction: tRNA xanthine + guanine = xanthine + tRNA guanine
Not balanced or not checked.
Compounds:
- tRNA xanthine (MNXM169309; sabiorkM:22889)
- guanine (MNXM733114; chebi:16235), C5H5N5O, charge 0, SMILES NC1=NC2=C(N=CN2)C(=O)N1
- xanthine (MNXM174; chebi:17712), C5H4N4O2, charge 0, SMILES O=C1NC(=O)C2=C(NC=N2)N1
- tRNA guanine (MNXM735036; sabiorkM:5923), C20H29N5O17P2*2, charge 0, SMILES [*]C1OC(CO)C(OP(=O)(O)OCC2OC([*])C(O)C2OP(=O)(O)OCC2OC(N3C=NC4=C3N=C(N)NC4=O)C(O)C2O)C1O
EC numbers: 2.4.2.29 (tRNA-guanosine(34) preQ1 transglycosylase)

The same reaction in each source database:
- SABIO-RK 7776: Xanthine + tRNA guanine = Guanine + tRNA xanthine
